MNXR164734: 3-amino-5-hydroxybenzoate--[acyl-carrier protein] ligase

Reaction: 3-amino-5-hydroxybenzoyl-[acyl-carrier protein] + diphosphate + AMP = ATP + 3-amino-5-hydroxybenzoate + a soluble [acyl-carrier protein]
Mass and charge balanced.
Compounds:
- 3-amino-5-hydroxybenzoyl-[acyl-carrier protein] (MNXM1089663; metacycM:Amino-Hydroxybenzoyl-ACP), C21H30N4O10PS*2, charge -1, SMILES [*]N[C@@H](COP(=O)([O-])OCC(C)(C)[C@@H](O)C(=O)NCCC(=O)NCCSC(=O)C1=CC(O)=CC(N)=C1)C([*])=O
- diphosphate (MNXM11; chebi:33019), HO7P2, charge -3, SMILES [H]OP(=O)([O-])OP(=O)([O-])[O-]
- AMP (MNXM728294; chebi:456215), C10H12N5O7P, charge -2, SMILES NC1=NC=NC2=C1N=CN2[C@@H]1O[C@H](COP(=O)([O-])[O-])[C@@H](O)[C@H]1O
- ATP (MNXM3; chebi:30616), C10H12N5O13P3, charge -4, SMILES NC1=NC=NC2=C1N=CN2[C@@H]1O[C@H](COP(=O)([O-])OP(=O)([O-])OP(=O)([O-])[O-])[C@@H](O)[C@H]1O
- 3-amino-5-hydroxybenzoate (MNXM6786; chebi:71959), C7H6NO3, charge -1, SMILES NC1=CC(O)=CC(C(=O)[O-])=C1
- a soluble [acyl-carrier protein] (MNXM740695; metacycM:ACP), C14H25N3O8PS*2, charge -1, SMILES [*]N[C@@H](COP(=O)([O-])OCC(C)(C)[C@@H](O)C(=O)NCCC(=O)NCCS)C([*])=O
EC numbers: 6.2.1.74 (3-amino-5-hydroxybenzoate--[acyl-carrier protein] ligase)

The same reaction in each source database:
- MetaCyc RXN-20315: 3-amino-5-hydroxybenzoate + ATP + a soluble [acyl-carrier protein] => 3-amino-5-hydroxybenzoyl-[acyl-carrier protein] + AMP + diphosphate
